Organism: Beijerinckia indica subsp. indica (strain ATCC 9039 / DSM 1715 / NCIMB 8712)

Sub-pathway: L-seryl-tRNA(Sec) from L-serine and tRNA(Sec)
Step 1 of 1: Serine--tRNA ligase, gene serS (Bind_2702), UniProt B2IJG1, EC 6.1.1.11
  tRNA(Ser) + L-serine + ATP = L-seryl-tRNA(Ser) + AMP + diphosphate + H(+) [RHEA:12292]
  tRNA(Sec) + L-serine + ATP = L-seryl-tRNA(Sec) + AMP + diphosphate + H(+) [RHEA:42580]
  Location: Cytoplasm
  Function: Catalyzes the attachment of serine to tRNA(Ser). Is also able to aminoacylate tRNA(Sec) with serine, to form the misacylated tRNA L-seryl-tRNA(Sec), which will be further converted into selenocysteinyl-tRNA(Sec).
  Evidence for the pathway: by sequence model

Pathway: selenocysteinyl-tRNA(Sec) biosynthesis (aminoacyl-trna biosynthesis) in Beijerinckia indica subsp. indica (strain ATCC 9039 / DSM 1715 / NCIMB 8712).
